Caption: The role of HKII and miR-143 in cancer. (a) In a cancer cell, aerobic glycolysis occurs with an increased uptake of glucose and production of lactate even in the presence of oxygen (in normal cells glycolysis is anaerobic) and is known as the “Warburg effect”. Upregulation of Hexokinase 2 (HKII) in malignant tumours catalyses the conversion of glucose to glucose-6-phosphate (G-6-P) in the first step of the glycolysis pathway (1) with high consumption of ATP to ADP (2) to maintain the high rate of glycolysis required. G-6-P undergoes multiple conversions to pyruvate (3), which together with high lactate dehydrogenase A (LDH-A) activity in one direction (4) results in lactic acid production in the cytosol, incorporation of carbon precursors and increased cancer cell proliferation (5). Oxidation of pyruvate in the mitochondrion is reduced resulting in reduced citrate production for the citric acid cycle (CAC) (6). HKII bound to the mitochondrial membrane can also enhance cancer by increasing mitochondrial resistance to cell death signals helping to reduce apoptosis (7). Downregulation of miR-143 has been shown to directly reduce inhibition of HKII (8) causing increased glycolysis and tumour proliferation. (b) In a lymphoid cell, we propose that in the presence of the protective MIR143 SNP rs17723799 genotype CT or TT, there may be increased MIR143 expression and miR-143 transcription with increased targeting of HKII and reduced glycolysis via the Warburg effect causing decreased lymphomagenesis. This hypothesis is speculative, and further functional studies are required. ATP, adenosine triphosphate; ADP, adenosine diphosphate; CAC, citric acid cycle; GLUT, glucose transporter; LDH-A, lactate dehydrogenase A. (Adapted from Wikimedia [] and Akins et al. (2018) []) [].
Paper: Single Nucleotide Polymorphisms in MIR143 Contribute to Protection against Non-Hodgkin Lymphoma (NHL) in Caucasian Populations. Gabrielle Bradshaw, et al. Genes (Basel). 2019 Mar;10(3):185. PMC6471575, F4
Pathway figure: The role of HKII and miR-143 in cancer
